Kinetic measurements of one enzymatic reaction
Thermotoga maritima: Acting on amino acids and derivatives (EC 5.1.1), TM_0006 (Q9WXM1). Source: Discovery of a dipeptide epimerase enzymatic function guided by homology modeling and virtual screening (PMID 19000819).
  forward direction; rate law Michaelis-Menten; recombinant; pH 7.5, 28 °C; kcat 10 ± 0.72 s^-1, Km(L-Alanyl-L-leucine) 0.0029 ± 0.00089 M, kcat/Km(L-Alanyl-L-leucine) 3800 ± 1200 M^-1 s^-1

Reaction: L-Alanyl-L-leucine <-> L-Alanyl-D-leucine (SABIO-RK)
MetaNetX Reaction: MNXR131002